# The Lysosomal Autophagy and Apoptosis-related Protein, TMEM192 (TMEM192) Family (TC 9.B.134)

Transporter Classification Database family. Class 9: Incompletely Characterized Transport Systems; subclass 9.B: Putative transport proteins.

Lysosomal membrane proteins play roles in lysosome-related autophagy and apoptosis. Transmembrane protein 192 (TMEM192) shows a wide expression pattern in mouse tissues and is highly expressed in tumor cell lines, but at low levels in normal cell lines. By knockdown of TMEM192 expression using specific siRNAs, TMEM192-deficient HepG2 hepatoma cells showed growth inhibition and increased apoptosis, and autophagy was activated through LC3II expression. Increased apoptosis was inhibited by blocking the expression of the key autophagy gene Atg7 in TMEM192-deficient HepG2 cells. Thus, TMEM192 may be important for tumor cell growth and proliferation, and its deficiency can induce autophagy in tumor cells while activating apoptosis via the mitochondrial pathway through autophagy (Liu et al., 2012).